Organism: Synechococcus sp. (strain WH7803)

Member: Anhydro-N-acetylmuramic acid kinase, gene anmK (SynWH7803_2180), UniProt A5GNU1, EC 2.7.1.170
  1,6-anhydro-N-acetyl-beta-muramate + ATP + H2O = N-acetyl-D-muramate 6-phosphate + ADP + H(+) [RHEA:24952]
  Function: Catalyzes the specific phosphorylation of 1,6-anhydro-N-acetylmuramic acid (anhMurNAc) with the simultaneous cleavage of the 1,6-anhydro ring, generating MurNAc-6-P. Is required for the utilization of anhMurNAc either imported from the medium or derived from its own cell wall murein, and thus plays a role in cell wall recycling.
  Evidence for the pathway: by sequence model

Pathway: 1,6-anhydro-N-acetylmuramate degradation (amino-sugar metabolism) in Synechococcus sp. (strain WH7803).
